Relations of Homo sapiens OR10W1 in Comparative Toxicogenomics Database, through Pathway Commons

OR10W1 is affected by benzo[a]pyrene [PMID 27901495]; sodium arsenite [PMID 25879800].